Caption: DEGs involved in plant hormone metabolism and signal transduction pathways. (A) Pathway in auxin polar transport and signal transduction, (B) Pathway in GA metabolism and signal transduction, (C) Pathway in CTK metabolism and signal transduction. The expression data are the TPM values of the samples; red indicates upregulated expression, and blue indicates downregulated expression.
Paper: Physiological and Comparative Transcriptome Analyses of the High-Tillering Mutant mtn1 Reveal Regulatory Mechanisms in the Tillering of Centipedegrass (Eremochloa ophiuroides (Munro) Hack.). Ling Li, et al. Int J Mol Sci. 2022 Oct;23(19):11580. PMC9569434, F4
Pathway figure: Physiological and Comparative Transcriptome Analyses of the High-Tillering Mutant mtn1 Reveal Regulatory Mechanisms in the Tillering of Centipedegrass (Eremochloa ophiuroides (Munro) Hack.)
